MNXR133287: glutamate--cysteine ligase

Reaction: L-alanine + ATP + L-glutamate = gamma-Glu-Ala + ADP + phosphate
Mass and charge balanced.
Compounds:
- L-alanine (MNXM1105732; chebi:57972), C3H7NO2, charge 0, SMILES C[C@H]([NH3+])C(=O)[O-]
- ATP (MNXM3; chebi:30616), C10H12N5O13P3, charge -4, SMILES NC1=NC=NC2=C1N=CN2[C@@H]1O[C@H](COP(=O)([O-])OP(=O)([O-])OP(=O)([O-])[O-])[C@@H](O)[C@H]1O
- L-glutamate (MNXM741173; chebi:29985), C5H8NO4, charge -1, SMILES [NH3+][C@@H](CCC(=O)[O-])C(=O)[O-]
- gamma-Glu-Ala (MNXM1105815; chebi:50619), C8H14N2O5, charge 0, SMILES C[C@H](NC(=O)CC[C@H](N)C(=O)O)C(=O)O
- ADP (MNXM40333; chebi:456216), C10H12N5O10P2, charge -3, SMILES NC1=NC=NC2=C1N=CN2[C@@H]1O[C@H](COP(=O)([O-])OP(=O)([O-])[O-])[C@@H](O)[C@H]1O
- phosphate (MNXM9; chebi:43474), HO4P, charge -2, SMILES [H]OP(=O)([O-])[O-]
EC numbers: 6.3.2.2 (glutamate--cysteine ligase)

The same reaction in each source database:
- SABIO-RK 7213: ATP + L-Alanine + L-Glutamate = ADP + Phosphate + L-gamma-Glutamyl-L-alanine
